Possible Homo sapiens genes, matched automatically to the figure's text: MAPK12, MAPK9, MAPK10, MAPK13, MAPK8, MAPK11, MAPK3, MAPK1, HRAS, MAPK14

Caption: A case study for PPI where one direction is activation and the other is inhibition. HRAS activates MAPK1 in axon guidance, whereas MAPK1 inhibits HRAS in neutrophin signaling pathway. Both effect types were correctly predicted in 10-fold cross validation, showing that our method can predict sign for each direction independently. Positive/negative regulation pairs that contributed to the sign prediction are shown in the figure. Interestingly, ‘negative regulation of cell differentiation’ and ‘cell differentiation’ were used to predict the inhibition, which is related to the function of neutrophin signaling pathway. Abbreviations: HRAS, hras proto-oncogene, GTPase; MAPK1, mitogen-activated protein kinase 1
Paper: Annotating activation/inhibition relationships to protein-protein interactions using gene ontology relations. Soorin Yim, et al. BMC Syst Biol. 2018;12(Suppl 1):9. PMC5907154, F5
Pathway figure: HRAS and MAPK1 in axon guidance and neutrophin signaling pathway
